manganese-dependent ADP-ribose/CDP-alcohol diphosphatase
KEGG ortholog K01517
Symbol: ADPRM
EC: 3.6.1.13, 3.6.1.16, 3.6.1.53

Reactions catalysed
* CDP-glycerol + H2O <=> CMP + sn-Glycerol 3-phosphate (R00855)
* ADP-ribose + H2O <=> AMP + D-Ribose 5-phosphate (R01054)

Pathways
* Purine metabolism (map00230)
* Glycerophospholipid metabolism (map00564)
* Metabolic pathways (map01100)

Functional classification
* Enzymes > 3. Hydrolases > 3.6  Acting on acid anhydrides > 3.6.1  In phosphorus-containing anhydrides > 3.6.1.13  ADP-ribose diphosphatase
* Enzymes > 3. Hydrolases > 3.6  Acting on acid anhydrides > 3.6.1  In phosphorus-containing anhydrides > 3.6.1.16  CDP-glycerol diphosphatase
* Enzymes > 3. Hydrolases > 3.6  Acting on acid anhydrides > 3.6.1  In phosphorus-containing anhydrides > 3.6.1.53  Mn2+-dependent ADP-ribose/CDP-alcohol diphosphatase

Genes in model organisms
* Homo sapiens (human): ADPRM
* Mus musculus (house mouse): Adprm
* Arabidopsis thaliana (thale cress): AT4G24730
* Rattus norvegicus (rat): Adprm
* Danio rerio (zebrafish): adprm
* Oryza sativa japonica (Japanese rice): OsJ_25650, 4346295

Cross-references
* GO: 0047631 0047734

References
* Canales J et al. Mn2+-dependent ADP-ribose/CDP-alcohol pyrophosphatase: a novel metallophosphoesterase family preferentially expressed in rodent immune cells. Biochem J 413:103-13 (2008) doi:10.1042/BJ20071471
* Rodrigues JR et al. Characterization of Danio rerio Mn2+-dependent ADP-ribose/CDP-alcohol diphosphatase, the structural prototype of the ADPRibase-Mn-like protein family. PLoS One 7:e42249 (2012) doi:10.1371/journal.pone.0042249
